5 reactions in ModelSEED biochemistry, ordered through shared intermediates.

1. 3 S-Adenosyl-L-methionine + L-Histidine <=> 3 S-Adenosyl-homocysteine + 3 H+ + Hercynine
  S-adenosyl-L-methionine:L-histidine Nalpha-methyltransferase, rxn14097; EC 2.1.1.44
2. O2 + L-Cysteine + Hercynine => H2O + S-(hercyn-2-yl)-L-cysteine S-oxide
  unnamed reaction, rxn48112; EC 1.14.99.51
3. Donor-H2 + 2-(hydroxysulfanyl)hercynine <=> H2O + Ergothioneine + Acceptor
  unnamed reaction, rxn43232
4. ergothioneine (thione form) <=> Ergothioneine
  unnamed reaction, rxn43557; dG'0 0.0 +/- 0.0 kcal/mol (eQuilibrator)
5. NH3 + Pyruvate + 2-(hydroxysulfanyl)hercynine => H2O + H+ + S-(hercyn-2-yl)-L-cysteine S-oxide
  unnamed reaction, rxn45907

The MetaCyc pathway above is ergothioneine biosynthesis II (fungi).
Classes: Ergothioneine Biosynthesis; Secondary Metabolite Biosynthesis